Pathway figure: Schematic diagram illustrating the proposed signaling pathway involved in the inhibitory effects of CORM-2 on P
Paper: Carbon monoxide releasing molecule-2 attenuates Pseudomonas aeruginosa-induced ROS-dependent ICAM-1 expression in human pulmonary alveolar epithelial cells. Chiang-Wen Lee, et al. Redox Biol. 2018 Sep;18:93-103. PMC6039312, Fig. 8
Candidate Homo sapiens genes, from OCR of the figure and alias matching: PRKCA, MAPK3, MAPK10, NFKB1, MAPK1, ICAM1, TLR4, MAPK9, MAPK8, IL6

Caption: Schematic diagram illustrating the proposed signaling pathway involved in the inhibitory effects of CORM-2 on P. aeruginosa-induced PGE2/IL-6/ICAM-1-dependent monocyte adhesion. In HPAEpiCs, CORM-2 inhibits P. aeruginosa-induced PGE2/IL-6/ICAM-1 expression and inflammatory responses by decreasing the NADPH oxidase/ROS generation and the activation of the PKCα/NADPH oxidase/ROS/JNK/NF-κB and PKCα/NADPH oxidase/ROS/ERK1/2 pathways.
